# 7tm a
Organism: Homo sapiens
Source: HPMR, functional category of intercellular communication
Parent category: receptor

Members (266):
ACKR1, ACKR3, ACKR4, ADORA1, ADORA2A, ADORA2B, ADORA3, ADRA1A, ADRA1B, ADRA1D, ADRA2A, ADRA2B, ADRA2C, ADRB1, ADRB2, ADRB3, AGTR1, AGTR2, APLNR, AVPR1A, AVPR1B, AVPR2, BDKRB1, BDKRB2, BRS3, BUD31, C3AR1, C5AR1, C5AR2, CCKAR, CCKBR, CCR1, CCR10, CCR2, CCR3, CCR4, CCR5, CCR6, CCR7, CCR8, CCR9, CCRL2, CHRM1, CHRM2, CHRM3, CHRM4, CHRM5, CNR1, CNR2, CX3CR1
CXCR1, CXCR2, CXCR3, CXCR4, CXCR5, CXCR6, CYSLTR1, CYSLTR2, DRD1, DRD2, DRD3, DRD4, DRD5, EDNRA, EDNRB, F2R, F2RL1, F2RL2, F2RL3, FFAR1, FFAR2, FFAR3, FFAR4, FPR1, FPR2, FPR3, FSHR, GALR1, GALR2, GALR3, GHSR, GNRHR2, GPBAR1, GPER1, GPR101, GPR119, GPR132, GPR135, GPR139, GPR141, GPR142, GPR146, GPR148, GPR150, GPR151, GPR152, GPR160, GPR161, GPR171, GPR173
GPR174, GPR176, GPR18, GPR182, GPR183, GPR19, GPR20, GPR21, GPR22, GPR25, GPR26, GPR27, GPR31, GPR32, GPR34, GPR35, GPR37L1, GPR39, GPR42, GPR45, GPR50, GPR52, GPR55, GPR61, GPR63, GPR65, GPR68, GPR78, GPR82, GPR83, GPR84, GPR85, GPR87, GPR88, GRPR, HCAR1, HCAR2, HCAR3, HCRTR1, HCRTR2, HEXIM1, HRH1, HRH2, HRH3, HRH4, HTR1A, HTR1B, HTR1E, HTR1F, HTR2A
HTR2B, HTR2C, HTR4, HTR5A, HTR6, HTR7, KISS1R, LGR4, LGR5, LGR6, LHCGR, LPAR2, LPAR3, LPAR4, LPAR5, LPAR6, LTB4R, LTB4R2, MAS1, MAS1L, MC1R, MC2R, MC3R, MC4R, MC5R, MCHR1, MCHR2, MRGPRD, MRGPRE, MRGPRF, MRGPRX1, MRGPRX2, MRGPRX3, MRGPRX4, MTNR1A, MTNR1B, NMBR, NMUR1, NMUR2, NPBWR1, NPBWR2, NPFFR1, NPFFR2, NPSR1, NPY1R, NPY2R, NPY4R, NPY5R, NPY6R, NTSR1
NTSR2, OPN1LW, OPN1MW, OPN1SW, OPN3, OPN4, OPN5, OPRK1, OPRL1, OPRM1, OXER1, OXGR1, OXTR, P2RY1, P2RY10, P2RY11, P2RY12, P2RY13, P2RY14, P2RY2, P2RY4, P2RY6, P2RY8, PRLHR, PROKR1, PROKR2, PTAFR, PTGDR, PTGDR2, PTGER1, PTGER2, PTGER3, PTGER4, PTGFR, PTGIR, QRFPR, RGR, RHO, RRH, RXFP1, RXFP2, RXFP3, RXFP4, S1PR2, S1PR3, S1PR4, S1PR5, SSTR1, SSTR2, SSTR3
SSTR4, SSTR5, SUCNR1, TAAR2, TAAR3P, TAAR5, TAAR6, TAAR8, TAAR9, TACR2, TBXA2R, TPRA1, TRHR, TSHR, UTS2R, XCR1